Purine metabolism (5-Aminoimidazole Ribonucleotide biosynthesis) in Lactiplantibacillus plantarum
Subsystem of Ankrah2021 - Genome scale metabolic model of Drosophila gut microbe Lactobacillus plantarum (BioModels MODEL2002040006), a genome-scale metabolic model of Lactiplantibacillus plantarum. It holds 7 reactions and 13 genes.

1. Phosphoribosylpyrophosphate synthetase (PRPPS), EC 2.7.6.1
   ATP + alpha-D-Ribose 5-phosphate => AMP + H+ + 5-Phospho-alpha-D-ribose 1-diphosphate  (cytoplasm)
   Genes: LpDm1_0742 or LpDm1_1502

2. Glutamine phosphoribosyldiphosphate amidotransferase (GLUPRT), EC 2.4.2.14
   L-Glutamine + H2O + 5-Phospho-alpha-D-ribose 1-diphosphate => L-Glutamate + Diphosphate + 5-Phospho-beta-D-ribosylamine  (cytoplasm)
   Genes: LpDm1_0615 or LpDm1_2858

3. PRAGS, EC 6.3.4.13
   ATP + Glycine + 5-Phospho-beta-D-ribosylamine => ADP + N1-(5-Phospho-D-ribosyl)glycinamide + H+ + Phosphate  (cytoplasm)
   Genes: LpDm1_0619

4. Phosphoribosylglycinamide formyltransferase (GARFT), EC 2.1.2.2
   10-Formyltetrahydrofolate + N1-(5-Phospho-D-ribosyl)glycinamide <=> N2-Formyl-N1-(5-phospho-D-ribosyl)glycinamide + H+ + 5,6,7,8-Tetrahydrofolate  (cytoplasm)
   Genes: LpDm1_0617

5. Phosphoribosylformylglycinamidine synthase (PRFGS), EC 6.3.5.3
   ATP + N2-Formyl-N1-(5-phospho-D-ribosyl)glycinamide + L-Glutamine + H2O => ADP + 2-(Formamido)-N1-(5-phospho-D-ribosyl)acetamidine + L-Glutamate + H+ + Phosphate  (cytoplasm)
   Genes: LpDm1_0614 and LpDm1_0613 and LpDm1_0612

6. Phosphoribosylaminoimidazole synthase (PRAIS), EC 6.3.3.1
   ATP + 2-(Formamido)-N1-(5-phospho-D-ribosyl)acetamidine => ADP + 5-amino-1-(5-phospho-D-ribosyl)imidazole + 2 H+ + Phosphate  (cytoplasm)
   Genes: LpDm1_0616

7. AIRC, EC 4.1.1.21
   5-amino-1-(5-phospho-D-ribosyl)imidazole + CO2 => 5-amino-1-(5-phospho-D-ribosyl)imidazole-4-carboxylate + H+  (cytoplasm)
   Genes: (LpDm1_0610 and LpDm1_0609) or (LpDm1_1734 and LpDm1_0609)